(R)-pantothenate biosynthesis in Escherichia coli (strain SMS-3-5 / SECEC)

Class: Cofactor biosynthesis

Sub-pathway: (R)-pantoate from 3-methyl-2-oxobutanoate
Step 1 of 2: 3-methyl-2-oxobutanoate hydroxymethyltransferase, gene panB (EcSMS35_0145), UniProt B1LGT6, EC 2.1.2.11
  (6R)-5,10-methylene-5,6,7,8-tetrahydrofolate + 3-methyl-2-oxobutanoate + H2O = 2-dehydropantoate + (6S)-5,6,7,8-tetrahydrofolate [RHEA:11824]
  Cofactors: Mg(2+)
  Location: Cytoplasm
  Evidence for the pathway: by sequence model

Sub-pathway: beta-alanine from L-aspartate
Step 1 of 1: Aspartate 1-decarboxylase, gene panD (EcSMS35_0141), UniProt B1LGT2, EC 4.1.1.11
  L-aspartate + H(+) = beta-alanine + CO2 [RHEA:19497]
  Cofactors: pyruvate
  Location: Cytoplasm
  Evidence for the pathway: by sequence model

Sub-pathway: (R)-pantothenate from (R)-pantoate and beta-alanine
Step 1 of 1: Pantothenate synthetase, gene panC (EcSMS35_0144), UniProt B1LGT5, EC 6.3.2.1
  (R)-pantoate + beta-alanine + ATP = (R)-pantothenate + AMP + diphosphate + H(+) [RHEA:10912]
  Location: Cytoplasm
  Evidence for the pathway: by sequence model
